Ras and Rab interactor 1
KEGG ortholog K17638
Symbol: RIN1

Pathways:
Ras signaling pathway (map04014)

Functional classification:
KEGG Orthology (KO) > Brite Hierarchies > Protein families: genetic information processing > Membrane trafficking
Membrane trafficking > Endocytosis > Rab GTPases and associated proteins > Rab associated proteins

Genes in model organisms:
Homo sapiens (human): RIN1
Mus musculus (house mouse): Rin1
Rattus norvegicus (rat): Rin1
Danio rerio (zebrafish): rin1b, rin1a

References:
Han L et al. Protein binding and signaling properties of RIN1 suggest a unique effector function. Proc Natl Acad Sci U S A 94:4954-9 (1997) PMID:9144171
Bliss JM et al. The RIN family of Ras effectors. Methods Enzymol 407:335-44 (2006) doi:10.1016/S0076-6879(05)07028-X
